Reaction: Deoxythymidine 3'-phosphate + H2O = thymidine + phosphate
Not balanced or not checked.

The same reaction in each source database:
- SABIO-RK: H2O + Deoxythymidine 3'-phosphate = Phosphate + Thymidine

Names: deoxynucleotide 3'-phosphatase
EC numbers: 3.1.3.31 (Deleted entry); 3.1.3.34 (deoxynucleotide 3'-phosphatase)
Source identifiers: SABIO-RK 11318
MetaNetX MNXR130410
